Tetrahydrofolate biosynthesis in Saimiriine herpesvirus 2 (strain 488) (SaHV-2) (Herpesvirus saimiri)

Class: Cofactor biosynthesis

Sub-pathway: 5,6,7,8-tetrahydrofolate from 7,8-dihydrofolate
Step 1 of 1: Viral dihydrofolate reductase, gene DHFR, UniProt P22573, EC 1.5.1.3
  (6S)-5,6,7,8-tetrahydrofolate + NADP(+) = 7,8-dihydrofolate + NADPH + H(+) [RHEA:15009]
